An enzyme

Reaction
  CMP-N-acetylneuraminate + alpha-N-acetylneuraminyl-(2->3)-beta-D-galactosyl-R = CMP + alpha-N-acetylneuraminyl-(2->8)-alpha-N-acetylneuraminyl-(2->3)-beta-D-galactosyl-R

Reactions in KEGG
  CMP-N-acetylneuraminate + N-Acetyl-D-galactosaminyl-(N-acetylneuraminyl)-D-galactosyl-D-glucosylceramide <=> CMP + GD2 (R04632)
  CMP-N-acetylneuraminate + D-Galactosyl-N-acetyl-D-galactosaminyl-(N-acetylneuraminyl)-D-galactosyl-D-glucosylceramide <=> CMP + GD1b (R04649)
  CMP-N-acetylneuraminate + N-Acetylneuraminyl-D-galactosyl-N-acetyl-D-galactosaminyl-(N-acetylneuraminyl)-D-galactosyl-D-glucosylceramide <=> CMP + GT1b (R04661)
  CMP-N-acetylneuraminate + GT1a <=> CMP + GQ1 (R05113)
  CMP-N-acetylneuraminate + GT1a <=> CMP + GQ1b (R05995)
  CMP-N-acetylneuraminate + GD1a <=> CMP + GT1b (R06000)
  CMP-N-acetylneuraminate + GM1 <=> CMP + GD1b (R06005)
  CMP-N-acetylneuraminate + GM2 <=> CMP + GD2 (R06009)
  CMP-N-acetylneuraminate + alpha-N-Acetylneuraminyl-2,3-beta-D-galactosyl-R <=> CMP + alpha-N-Acetylneuraminyl-2,8-alpha-N-acetylneuraminyl-2,3-beta-D-galactosyl-R (R04564)
  CMP-N-acetylneuraminate + GM3 <=> CMP + GD3 (R04583)
  CMP-N-acetylneuraminate + GM3 <=> CMP + GD3 (R05940)
  CMP-N-acetylneuraminate + GD3 <=> CMP + GT3 (R05947)
  CMP-N-acetylneuraminate + Sialyl-3-paragloboside <=> CMP + 3',8'-LD1 (R06032)
  Monosialylgalactosylgloboside + CMP-N-acetylneuraminate <=> V3(NeuAc)2-Gb5Cer + CMP (R13175)

Substrates
  CMP-N-acetylneuraminate; alpha-N-acetylneuraminyl-(2->3)-beta-D-galactosyl-R

Products
  CMP; alpha-N-acetylneuraminyl-(2->8)-alpha-N-acetylneuraminyl-(2->3)-beta-D-galactosyl-R

Pathways
  Glycosphingolipid biosynthesis - lacto and neolacto series (map00601)
  Glycosphingolipid biosynthesis - globo and isoglobo series (map00603)
  Glycosphingolipid biosynthesis - ganglio series (map00604)
  Metabolic pathways (map01100)

The enzyme described above: alpha-N-acetylneuraminate alpha-2,8-sialyltransferase
EC 2.4.3.8
Class: Transferases > Glycosyltransferases > Sialyltransferases
Systematic name: CMP-N-acetylneuraminate:alpha-N-acetylneuraminyl-(2->3)-beta-D-galactoside alpha-(2->8)-N-acetylneuraminyltransferase
Also called: cytidine monophosphoacetylneuraminate-ganglioside GM3; alpha-2,8-sialyltransferase; ganglioside GD3 synthase; ganglioside GD3 synthetase sialyltransferase; CMP-NeuAc:LM1(alpha2-8) sialyltranferase; GD3 synthase; SAT-2

Comment
  Gangliosides act as acceptors.

Orthologs
  alpha-N-acetylneuraminate alpha-2,8-sialyltransferase (sialyltransferase 8A) (ST8SIA1, K03371): human ST8SIA1

History
  EC 2.4.3.8 created 1984 as EC 2.4.99.8, modified 1986, transferred 2022 to EC 2.4.3.8

References
  Eppler CM et al. Ganglioside biosynthesis in rat liver: alteration of sialyltransferase activities by nucleotides. Biochim Biophys Acta 619:332-43 (1980) PMID:7407217
  Higashi H et al. Biosynthesis in vitro of disialosylneolactotetraosylceramide by a solubilized sialyltransferase from embryonic chicken brain. J Biol Chem 260:824-8 (1985) PMID:3838172
  McCoy RD et al. CMP-NeuNAc:poly-alpha-2,8-sialosyl sialyltransferase and the biosynthesis of polysialosyl units in neural cell adhesion molecules. J Biol Chem 260:12695-9 (1985) PMID:4044605
  Yohe HC and Yu RK. In vitro biosynthesis of an isomer of brain trisialoganglioside, GT1a. J Biol Chem 255:608-13 (1980) PMID:6766128
